Pathway figure: Schematic Diagram Illustrates and Summarizes the Role and Signaling Pathway of PAK1 in Regulating Human SSCsPAK1 is mediated by EGF, but not by GDNF or FGF2; PDK1, ZNF367, and KDR are the targets of PAK1
Paper: PAK1 Promotes the Proliferation and Inhibits Apoptosis of Human Spermatogonial Stem Cells via PDK1/KDR/ZNF367 and ERK1/2 and AKT Pathways. Hongyong Fu, et al. Mol Ther Nucleic Acids. 2018 Sep 7;12:769-786. PMC6111072, F10
Candidate Homo sapiens genes, from OCR of the figure and alias matching: EGF, GDNF, FGF2, KDR, EGFR, PAK1, PDK1, ZNF367
Candidate Mus musculus genes, from OCR of the figure and alias matching: Egf, Gdnf, Fgf2, Kdr, Egfr, Pak1, Pdk1

Caption: Schematic Diagram Illustrates and Summarizes the Role and Signaling Pathway of PAK1 in Regulating Human SSCsPAK1 is mediated by EGF, but not by GDNF or FGF2; PDK1, ZNF367, and KDR are the targets of PAK1. PAK1 binds to PDK1, and ZNF367 regulates PDK1 and KDR. PAK1 enhances the phosphorylation (phos-) of ERK1/2 and AKT, which facilitates directly or indirectly the entrance of phos-ERK1/2 and phos-AKT from cytoplasm to nuclei. PAK1 increases cyclin A level and stimulates human SSCs to enter S phase for DNA synthesis and cellular proliferation. Solid arrows, promote directly; dotted arrows, stimulate directly or indirectly; P in a circle, phosphorylate.
